Slit/Robo Signaling pathway in Bone Metabolism
Role of Slit/Robo Signaling pathway in Bone Metabolism. Lingyu Jiang, et al. Int J Biol Sci. 2022;18(3):1303-1312. PMC8771833, F5

Downstream of Slit-Robo Signaling in Bone Metabolism. (A) When Slit binds to Robo, Slit-Robo GTPase activating protein (srGAP) is recruited to the intracellular domain of the Robo receptor, resulting in inactivation of Rho GTPase, which inhibits actin polymerization and stress fiber formation and affects cell polarity and cell movement. Slit2 mainly inhibits Cdc42 GTPase, while Slit3 mainly inhibits Rac1 GTPase. (B) In osteoclasts, activated Rac1 can stimulate the expression of Slit3. Slit3 acts on osteoclasts in an autocrine way, binds with Robo1 and recruits srGAP2 to form a complex, and inhibits the activation of Rac1 to form a negative feedback loop. (C) After binding to the Slit ligand, the Robo protein forms a multimolecular complex with Abl kinase, adaptor protein cables, N-cadherin and β-catenin. Then, Abl kinase phosphorylates β-catenin on tyrosine 489, resulting in the release of N-cadherin-related β-catenin, leading to the loss of N-cadherin-mediated cell adhesion. The released β-catenin can also enter the nucleus to activate target genes and regulate the life activities of cells.

Possible Homo sapiens genes, matched automatically to the figure's text: SLIT2, ROBO1, CDC42, RAC1, ROBO3, CTNNB1, CDH2
Possible Mus musculus genes, matched automatically to the figure's text: Slit2, Robo1, Cdc42, Rac1, Slit3, Robo3, Ctnnb1, Cdh2
